Complex: Outer dynein arm complex 2
Species: Homo sapiens
Database: CORUM
Functions: cilium movement; motile cilium; outer dynein arm
Cell line: HEK293T cells
Purification: coimmunoprecipitation
Reference: PMID 30471718

Subunits (4):
- DNAH9 (dynein axonemal heavy chain 9): Dynein axonemal heavy chain 9
- DNAI1 (dynein axonemal intermediate chain 1): Dynein axonemal intermediate chain 1
- DNAH5 (dynein axonemal heavy chain 5): Dynein axonemal heavy chain 5
- DNAI2 (dynein axonemal intermediate chain 2): Dynein axonemal intermediate chain 2
